Curated chemical-gene interactions, Comparative Toxicogenomics Database
Organism: Drosophila melanogaster

The compound results in increased expression of mRNA:
- TP53 (PMID 22094122)

Compound: Gold (MeSH D006046)
